Characterised fungal biosynthetic genes: beticolin 1 (FunBGCs)

Organism: Cercospora sp. JNU001

Genes, in cluster order
- BTG10 (WAU16870.1): dehydratase BTG10

References: PMID 35862137